Induction, Sustained Hepatotoxicity leads to Induction, Sustained Cell Proliferation
Key event relationship 299, AOP-Wiki
Upstream event: Induction, Sustained Hepatotoxicity
Downstream event: Induction, Sustained Cell Proliferation

Part of:
- Inhibition of iNOS, hepatotoxicity, and regenerative proliferation leading to liver tumors (AOP 32)